Qrfpr (MGI:MGI:2677633)
GO-CAM causal activity model. Organism: Mus musculus.

Other statements:
- Qrfpr (located in non-motile cilium (part of hypothalamus)) [PMID 24316073]